ZDB-PUB-200110-4
GO-CAM causal activity model. Organism: Danio rerio.

Activities:
1. activity of prmt7 [mutant phenotype: PMID 31914680]
   is causally upstream of, negative effect (-) defense response to virus [mutant phenotype: PMID 31914680]

Gene products: prmt7